Cholestanols
Mus musculus, Comparative Toxicogenomics Database, MeSH D002777

Cholestanols results in increased activity of protein:
- Nr1i2 (PMID 15718292)
